PRDX2 (peroxiredoxin 2)
Signalling relations curated in SPIKE. Organism: Homo sapiens.

Member of: Peroxiredoxins (family)
Interacts with: TXN [PMID 17557078]; KPNA6 (IP) [PMID 16713569]; KPNA5 (IP) [PMID 16713569]